BARX2 (BARX homeobox 2)
Signalling relations curated in SPIKE. Organism: Homo sapiens.

- Upstream: ATM regulates (effect not stated) BARX2 by phosphorylation [Matsuoka 2007, PMID 17525332]